Reaction: acyl-CoA:1-acyl-sn-glycero-3-phosphocholine O-acyltransferase
KEGG reaction R01318

Equation:
Acyl-CoA + 1-Acyl-sn-glycero-3-phosphocholine <=> CoA + Phosphatidylcholine

Compounds:
  CoA (C00010, C21H36N7O16P3S)
  Acyl-CoA (C00040, C22H35N7O17P3SR)
  Phosphatidylcholine (C00157, C10H18NO8PR2)
  1-Acyl-sn-glycero-3-phosphocholine (C04230, C9H20NO7PR)

Substrate-product pairs:
  CoA / Acyl-CoA (RC00004)
  Phosphatidylcholine / 1-Acyl-sn-glycero-3-phosphocholine (RC00037)

Pathways:
  Glycerophospholipid metabolism (map00564)

Enzymes:
  1-acylglycerophosphocholine O-acyltransferase (EC 2.3.1.23)

Orthologs:
  lysophosphatidylcholine acyltransferase / lyso-PAF acetyltransferase (LPCAT1_2, K13510): human LPCAT2, LPCAT1; Arabidopsis AT1G80950, AT2G45670
  lysophospholipid acyltransferase (LPCAT4, AGPAT7, K13512): human LPCAT4
  lysophospholipid acyltransferase 5 (LPCAT3, MBOAT5, K13515): human LPCAT3
  lysophospholipid acyltransferase (LPT1, ALE1, K13519): budding yeast ALE1; Arabidopsis LPLAT1, LPLAT2

Cross-references:
  RHEA: 12940
